A compound

[Properties]
Formula: C25H24O12
Exact mass: 516.1268
Mol weight: 516.45

[Reactions]
2 Chlorogenate <=> this compound + Quinate (R13431, EC 2.3.1.324)

This compound is 3,5-Dicaffeoylquinate.
KEGG compound C22991
Also called: 3,5-Dicaffeoylquinic acid

[Cross-references]
PubChem: 505028097
